Metabolic pathway showing the O-demethylation and N-demethylation of hydrocodone to hydromorphone and norhydrocodone, respectively
CYP2D6 and CYP3A4 involvement in the primary oxidative metabolism of hydrocodone by human liver microsomes. Mark R Hutchinson, et al. Br J Clin Pharmacol. 2004 Mar;57(3):287-297. PMC1884456, F1

Metabolic pathway showing the O-demethylation and N-demethylation of hydrocodone to hydromorphone and norhydrocodone, respectively. The structure of codeine is also depicted
